# 2-Ethylhexan-1-ol
KEGG compound C02498
Also called: 2-Ethyl-1-hexanol

Properties:
- Formula: C8H18O
- Exact mass: 130.1358
- Mol weight: 130.23

Reactions:
- Bis(2-ethylhexyl)phthalate + H2O <=> Mono-(2-ethylhexyl)phthalate + 2-Ethylhexan-1-ol (R04202, EC 3.1.1.60)

Classification:
- Lipids > FA  Fatty acyls > FA05 Fatty alcohols

Cross-references:
- CAS: 104-76-7
- PubChem: 5510
- LIPIDMAPS: LMFA05000703
- NIKKAJI: J3.604H
